EC 5.3.3.14: trans-2-decenoyl-[acyl-carrier protein] isomerase (BRENDA)
BRENDA pathways: lipid metabolism
KEGG pathways: Fatty acid biosynthesis
MetaCyc pathways: (5Z)-dodecenoate biosynthesis I; (5Z)-dodecenoate biosynthesis II; mycolate biosynthesis; oleate biosynthesis IV (anaerobic)

Protein:
- Streptococcus mutans, Streptococcus pneumoniae [Fozo 2004, Marrakchi 2002]
- multifunctional enzyme, catalyzing in addition reaction of EC 4.2.1.60; Escherichia coli [Kass 1967, Helmkamp 1969, Helmkamp 1968, Endo 1970, Guerra 1990, Rando 1968, Leesong 1996]
- fabA (P0A6Q3) (multifunctional enzyme, catalyzing in addition reaction of EC 4.2.1.60); Escherichia coli [Cronan 1988]

Reaction and mechanism:
- a trans-dec-2-enoyl-[acyl-carrier protein] = a cis-dec-3-enoyl-[acyl-carrier protein] (reaction of EC4.2.1.60 and isomerization reaction, both catalyzed by the enzyme, share the common intermediate, enzyme-bound alpha,beta-decenoate); Escherichia coli [Rando 1968]
- a trans-dec-2-enoyl-[acyl-carrier protein] = a cis-dec-3-enoyl-[acyl-carrier protein] (the reactions of EC 4.2.1.60 and EC 5.3.3.14 are carried out by the same active site carrying a His and a Asp residue in a hydrophobic environment); Escherichia coli [Leesong 1996]

Substrates and products:
- enzyme activity depends more on acyl chain length than acyl carrier protein structure or origin; Escherichia coli [Guerra 1990]
- enzyme does not catalyze dehydration reaction of EC 4.2.1.60; Streptococcus pneumoniae [Marrakchi 2002]
- cis-3-decenoyl-N-acetylcysteamine <=> trans-2-decenoyl-N-acetylcysteamine; Escherichia coli [Helmkamp 1969]
- cis-beta,gamma-decenoyl-N-acetylcysteamine -> ?; Escherichia coli [Kass 1967]
- trans-2-decenoyl-(acyl-carrier protein) <=> cis-3-decenoyl-(acyl-carrier protein) (enzyme is equally active with acyl carrier protein derived from Escherichia coli, spinach or a protein A:acyl carrier protein fusion protein. With acyl carrier protein derived from Escherichia coli or from spinach, equilibrium results in equal amounts of trans-3- or cis-2-decenoyl-(acyl-carrier-protein), regardless of the initial substrate. With the fusion protein, yield is about 17% cis-3- and 49% trans-2-decenoyl-(acyl-carrier-protein)); Escherichia coli [Guerra 1990]
- trans-2-decenoyl-N-acetylcysteamine -> cis-3-decenoyl-N-acetylcysteamine; Streptococcus pneumoniae [Marrakchi 2002]
- trans-2-decenoyl-N-acetylcysteamine <=> cis-3-decenoyl-N-acetylcysteamine; Escherichia coli [Guerra 1990, Rando 1968]
- trans-2-octenoyl-N-acetylcysteamine -> cis-3-octenoyl-N-acetylcysteamine; Streptococcus pneumoniae [Marrakchi 2002]

Inhibitors (-):
- not inhibitory: iodoacetic acid, chloroacetic acid, iodoacetamide, N-ethylmaleimide; Escherichia coli [Kass 1967]
- 3-decynoyl-N-acetylcysteamine (covalent modification of ative site residue H70); Escherichia coli [Helmkamp 1969]
- 3-decynoyl-N-acetylcysteamine (irreversible inactivation of both dehydrase activity of EC 4.2.1.60 and isomerase activity of enzyme, inhibition occurs through isomerization to the allene and subsequent covalent modification of enzyme); Escherichia coli [Endo 1970]
- 3-decynoyl-N-acetylcysteamine (strong inhibition of both dehydrase activity of EC 4.2.1.60 and isomerase activity of enzyme); Escherichia coli [Helmkamp 1968]
- 3-dodecynoyl-N-acetylcysteamine; Escherichia coli [Helmkamp 1968]
- 3-nonynoyl-N-acetylcysteamine (noncompetitive); Escherichia coli [Helmkamp 1968]
- 3-octynoyl-N-acetylcysteamine (24% inhibition at 0.005 mM); Escherichia coli [Helmkamp 1968]
- 3-undecynoyl-N-acetylcysteamine; Escherichia coli [Helmkamp 1968]
- p-chloromercuribenzoate (0.5 mM, 35% inhibition); Escherichia coli [Kass 1967]

Ki:
- 0.00013 mM for 3-decynoyl-N-acetylcysteamine (pH 7.0, 30°C, isomerase acitivity); Escherichia coli [Helmkamp 1968]
- 0.00019 mM for 3-undecynoyl-N-acetylcysteamine (pH 7.0, 30°C, isomerase acitivity); Escherichia coli [Helmkamp 1968]
- 0.00023 mM for 3-nonynoyl-N-acetylcysteamine (pH 7.0, 30°C, isomerase acitivity); Escherichia coli [Helmkamp 1968]
- 0.00075 mM for 3-dodecynoyl-N-acetylcysteamine (pH 7.0, 30°C, isomerase acitivity); Escherichia coli [Helmkamp 1968]

KM:
- Km-value gradually decreases with decreasing pH-value; Escherichia coli [Helmkamp 1969]
- 0.5 mM for cis-beta,gamma-Decenoyl-N-acetylcysteamine (pH 7.0); Escherichia coli [Kass 1967]

kcat:
- 15 s-1 for cis-3-decenoyl-N-acetylcysteamine (pH 9.0, 30°C); Escherichia coli [Helmkamp 1969]

Specific activity:
- direct assay for enzyme activity based on substrate analogues; Streptococcus pneumoniae [Marrakchi 2002]
- 0.000087 µmol/min/mg (pH 7.0); Streptococcus pneumoniae [Marrakchi 2002]

Variants:
- enzyme insertion mutant, no production of unsaturated fatty acids by mutant strain. Strain is extremely sensitive to low pH-values and exhibits reduced glycolyic capability and altered membrane composition, resulting in higher impermeability to protons; Streptococcus mutans [Fozo 2004]

Subunits:
- x * 18800, calculated; Escherichia coli [Cronan 1988]
- dimer (2 * 18000, SDS-PAGE); Escherichia coli [Helmkamp 1969]
- dimer (crystallization data); Escherichia coli [Leesong 1996]
- tetramer (4 * 31000, SDS-PAGE); Streptococcus pneumoniae [Marrakchi 2002]

Molecular weight:
- 129000 Da (gel filtration); Streptococcus pneumoniae [Marrakchi 2002]
- 18000 Da (2 * 18000, SDS-PAGE); Escherichia coli [Helmkamp 1969]
- 18800 Da (x * 18800, calculated); Escherichia coli [Cronan 1988]
- 27500 Da (sucrose density sedimentation); Escherichia coli [Kass 1967]
- 28000 Da (gel filtration); Escherichia coli [Kass 1967]
- 31000 Da (4 * 31000, SDS-PAGE); Streptococcus pneumoniae [Marrakchi 2002]
- 36000 Da (gel filtration); Escherichia coli [Helmkamp 1969]

pH optimum:
- 7.95 (assay at); Escherichia coli [Rando 1968]

pH range:
- 7.3-10.2 (more than 50% of activity maximum within this range); Escherichia coli [Helmkamp 1969]

Crystal structure:
- free enzyme and modified by inhibitor 3-decynoyl-N-acteylcysteamine; Escherichia coli [Leesong 1996]

Purification:
- simplified purification protocol; Escherichia coli [Cronan 1988]

Names used:
- FabM; Streptococcus pneumoniae [Marrakchi 2002]

References:
[Kass 1967] Kass, L.R.; Brock, D.J.H.; Bloch, K. beta-Hydroxydecanoyl thioester dehydrase (1967), J. Biol. Chem., 242, 4418-4431.
[Helmkamp 1969] Helmkamp, G.H.; Bloch, K. beta-Hydroxydecanoyl thioester dehydrase. Studies on molecular structure and active site (1969), J. Biol. Chem., 244, 6014-6022.
[Helmkamp 1968] Helmkamp, G.; Rando, R.R.; Brock, D.J.H.; Bloch, K. beta-Hydroxydecanoyl thioester dehydrase (1968), J. Biol. Chem., 243, 3229-3231.
[Endo 1970] Endo, K.; Helmkamp, G.M.; Bloch, K. Mode of inhibition of beta-hydroxydecanoyl thioester dehydrase by 3-decynoyl-N-acetylcysteamine (1970), J. Biol. Chem., 245, 4293-4296.
[Cronan 1988] Cronan, J.E.; Li, W.B.; Coleman, R.; Narasimhan, M.; De Mendoza, D.; Schwab, J.M. Derived amino acid sequence and identification of active site residues of Escherichia coli beta-hydroxydecanoyl thioester dehydrase (1988), J. Biol. Chem., 263, 4641-4646.
[Guerra 1990] Guerra, D.J.; Browse, J.A. Escherichia coli beta-hydroxydecanoyl thioester dehydrase reacts with native C10 acyl-acyl-carrier proteins of plant and bacterial origin (1990), Arch. Biochem. Biophys., 280, 336-345.
[Fozo 2004] Fozo, E.M.; Quivey, R.G., Jr. The fabM gene product of Streptococcus mutans is responsible for the synthesis of monounsaturated fatty acids and is necessary for survival at low pH (2004), J. Bacteriol., 186, 4152-4158.
[Rando 1968] Rando, R.R.; Bloch, K. Mechanism of action of beta-hydroxydecanoyl thioester dehydrase (1968), J. Biol. Chem., 243, 5627-5634.
[Marrakchi 2002] Marrakchi, H.; Choi, K.H.; Rock, C.O. A new mechanism for anaerobic unsaturated fatty acid formation in Streptococcus pneumoniae (2002), J. Biol. Chem., 277, 44809-44816.
[Leesong 1996] Leesong, M.; Henderson, B.S.; Gillig, J.R.; Schwab, J.M.; Smith, J.L. Structure of a dehydratase-isomerase from the bacterial pathway for biosynthesis of unsaturated fatty acids: two catalytic activities in one active site (1996), Structure, 4, 253-264.